EC 2.5.1.134: cystathionine beta-synthase (O-acetyl-L-serine)

Other names: O-acetylserine dependent cystathionine beta-synthase
Class: Transferases (EC 2.-.-.-) > Transferring alkyl or aryl groups, other than methyl groups (EC 2.5.-.-) > Transferring alkyl or aryl groups, other than methyl groups (EC 2.5.1.-)
Reaction catalysed:
- O-acetyl-L-serine + L-homocysteine = L,L-cystathionine + acetate + H(+)
Rhea reactions: O-acetyl-L-serine + L-homocysteine = L,L-cystathionine + acetate + H(+) (RHEA:32743)
Comments:
- The enzyme, purified from the bacterium Bacillus subtilis, also has a low activity with L-serine (cf. EC 4.2.1.22).
Cofactors recorded on its proteins: pyridoxal 5'-phosphate (1)

Swiss-Prot proteins (1 in 1 organisms):
- Bacillus subtilis (strain 168): mccA (O05393)
